(GlcNAc)2 (Man)3
KEGG glycan G00930

Properties:
Mass: 910.8
Composition: (GlcNAc)2 (Man)3
